Reaction: NAD+ + Dihydrolipoamide <-> NADH + H+ + Lipoamide (SABIO-RK)

Enterococcus faecalis: dihydrolipoyl dehydrogenase (EC 1.8.1.4), lpdA (Q835M1). Source: Isolation and characterisation of the pyruvate dehydrogenase complex of anaerobically grown Enterococcus faecalis NCTC 775 (PMID 1730230).
  NAD+ + Dihydrolipoamide => Lipoamide + NADH; rate law Michaelis-Menten; pH 8, 25 °C; Km(NAD+) 0.0004 M, concentration(NAD+) 0 to 0.001 M, Vmax 0.006183 katal g^-1, concentration(Dihydrolipoamide) 0.001 M
Escherichia coli: dihydrolipoyl dehydrogenase (EC 1.8.1.4), lpdA (P0A9P0). Source: Creation of an NADP-dependent pyruvate dehydrogenase multienzyme complex by protein engineering (PMID 8457541).
  Dihydrolipoamide + NAD+ => H+ + NADH + Lipoamide; pH 7.98, 25 °C; concentration(NAD+) 2e-05 to 0.001 M, kcat 176.4 s^-1, kcat/Km(NAD+) 1.25e+06 M^-1 s^-1, Km(NAD+) 0.0001412 M, concentration(Dihydrolipoamide) 0.0001 M
  NAD+ + Dihydrolipoamide => NADH + Lipoamide + H+; concentration(Dihydrolipoamide) 0.0001 M, concentration(NAD+) 2e-05 to 0.001 M, kcat/Km(NAD+) 4.32e+04 M^-1 s^-1
  NAD+ + Dihydrolipoamide => H+ + Lipoamide + NADH; concentration(NAD+) 2e-05 to 0.001 M, kcat/Km(NAD+) 3e+04 M^-1 s^-1, concentration(Dihydrolipoamide) 0.0001 M, kcat 26.3 s^-1, Km(NAD+) 0.0008792 M
  NAD+ + Dihydrolipoamide => Lipoamide + NADH + H+; concentration(Dihydrolipoamide) 0.0001 M, concentration(NAD+) 2e-05 to 0.001 M, kcat/Km(NAD+) 6320 M^-1 s^-1
Glycine max: leghemoglobin reductase (EC 1.6.2.6), O81413. Source: Molecular cloning, functional characterization, and subcellular localization of soybean nodule dihydrolipoamide reductase (PMID 11788775).
  NADH + H+ + Lipoamide => NAD+ + Dihydrolipoamide; tissue nodule; rate law Michaelis-Menten; recombinant; pH 6.5; kcat 392 s^-1, Km(Lipoamide) 0.003381 M, concentration(NADH) 0.0005 M, concentration(unknown compound) 0.001 to 0.01 mg/ml, kcat/Km(Lipoamide) 1.16e+05 M^-1 s^-1, Vmax 0.007783 katal g^-1
  NADH + Lipoamide + H+ => Dihydrolipoamide + NAD+; rate law Michaelis-Menten; recombinant; pH 6.5; kcat/Km(Lipoamide) 2.362e+06 M^-1 s^-1, Km(NADH) 5.8e-05 M, kcat 137 s^-1, Vmax 2.717 katal g^-1, concentration(NADH) 4e-05 to 0.0005 M, concentration(unknown compound) 0.001 to 0.01 mg/ml
Halobacterium volcanii: dihydrolipoyl dehydrogenase (EC 1.8.1.4), lpdA (Q04829). Source: Expression, reactivation, and purification of enzymes from Haloferax volcanii in Escherichia coli (PMID 10397837).
  Dihydrolipoamide + NAD+ => NADH + Lipoamide + H+; recombinant; pH 8, 37 °C; concentration(Dihydrolipoamide) 0.0004 M, Vmax 0.00035 ± 5e-05 katal g^-1, Km(Dihydrolipoamide) 4.6e-05 ± 3e-06 M, Km(NAD+) 0.000156 ± 2.2e-05 M, concentration(NAD+) 0.001 M
Halobacterium volcanii: dihydrolipoyl dehydrogenase (EC 1.8.1.4), lpdA (Q04829). Source: Site-directed mutagenesis and halophilicity of dihydrolipoamide dehydrogenase from the halophilic archaeon, Haloferax volcanii (PMID 9346289).
  NAD+ + Dihydrolipoamide => H+ + NADH + Lipoamide; cofactor K+; rate law Michaelis-Menten; recombinant; pH 7, 30 °C; concentration(K+) 2 M, Km(Dihydrolipoamide) 2.69e-05 ± 1.46e-05 M, concentration(NAD+) 0.001 M, Vmax 0.0003183 ± 3.167e-05 katal g^-1
  NAD+ + Dihydrolipoamide => NADH + Lipoamide + H+; cofactor K+; Km(Dihydrolipoamide) 2.3e-05 ± 3.3e-06 M, concentration(NAD+) 0.001 M, Vmax 9.667e-05 ± 6.667e-06 katal g^-1, concentration(K+) 2 M
  NAD+ + Dihydrolipoamide => Lipoamide + H+ + NADH; cofactor K+; concentration(NAD+) 0.001 M, Km(Dihydrolipoamide) 2.28e-05 ± 5.4e-06 M, concentration(K+) 2 M, Vmax 0.0001067 ± 1.333e-05 katal g^-1
  Dihydrolipoamide + NAD+ => H+ + Lipoamide + NADH; cofactor K+; Km(Dihydrolipoamide) 2.66e-05 ± 5.4e-06 M, Vmax 0.00027 ± 1.333e-05 katal g^-1, concentration(NAD+) 0.001 M, concentration(K+) 2 M
  Dihydrolipoamide + NAD+ => H+ + NADH + Lipoamide; cofactor K+; Vmax 0.0001033 ± 6.667e-06 katal g^-1, concentration(NAD+) 0.001 M, Km(Dihydrolipoamide) 1.07e-05 ± 4.8e-06 M, concentration(K+) 2 M
  NAD+ + Dihydrolipoamide => Lipoamide + H+ + NADH; cofactor K+; rate law Michaelis-Menten; recombinant; pH 7, 30 °C; Vmax 0.0003183 ± 3.167e-05 katal g^-1, concentration(K+) 2 M, concentration(Dihydrolipoamide) 0.0004 M, Km(NAD+) 0.000156 ± 4.3e-05 M
  Dihydrolipoamide + NAD+ => H+ + NADH + Lipoamide; cofactor K+; concentration(Dihydrolipoamide) 0.0004 M, Vmax 9.667e-05 ± 6.667e-06 katal g^-1, concentration(K+) 2 M, Km(NAD+) 0.000211 ± 5.4e-05 M
  Dihydrolipoamide + NAD+ => Lipoamide + NADH + H+; cofactor K+; Vmax 0.0001067 ± 1.333e-05 katal g^-1, concentration(Dihydrolipoamide) 0.0004 M, Km(NAD+) 0.000203 ± 7.3e-05 M, concentration(K+) 2 M
  Dihydrolipoamide + NAD+ => H+ + NADH + Lipoamide; cofactor K+; Km(NAD+) 0.000199 ± 2.8e-05 M, Vmax 0.00027 ± 1.333e-05 katal g^-1, concentration(K+) 2 M, concentration(Dihydrolipoamide) 0.0004 M
  Dihydrolipoamide + NAD+ => H+ + NADH + Lipoamide; cofactor K+; concentration(Dihydrolipoamide) 0.0004 M, Vmax 0.0001033 ± 6.667e-06 katal g^-1, Km(NAD+) 0.000215 ± 4.7e-05 M, concentration(K+) 2 M
  NAD+ + Dihydrolipoamide => H+ + NADH + Lipoamide; rate law Michaelis-Menten; recombinant; pH 7, 30 °C; concentration(NAD+) 0.001 M, Km(Dihydrolipoamide) 2.74e-05 ± 8.9e-06 M, Vmax 9.334e-05 ± 1e-05 katal g^-1
  NAD+ + Dihydrolipoamide => Lipoamide + H+ + NADH; Km(Dihydrolipoamide) 3.64e-05 ± 4.7e-06 M, concentration(NAD+) 0.001 M, Vmax 8.334e-05 ± 3.333e-06 katal g^-1
  Dihydrolipoamide + NAD+ => H+ + Lipoamide + NADH; Km(Dihydrolipoamide) 1.77e-05 ± 4.5e-06 M, concentration(NAD+) 0.001 M, Vmax 6e-05 ± 5e-06 katal g^-1
  NAD+ + Dihydrolipoamide => H+ + NADH + Lipoamide; Ki(Dihydrolipoamide) 2.3e-05 ± 8e-06 M, concentration(NAD+) 0.001 M, Vmax 8.167e-05 ± 1.833e-05 katal g^-1, Km(Dihydrolipoamide) 1.57e-05 ± 5.1e-06 M
  Dihydrolipoamide + NAD+ => NADH + Lipoamide + H+; concentration(NAD+) 0.001 M, Km(Dihydrolipoamide) 2.43e-05 ± 4.2e-06 M, Vmax 7.667e-05 ± 5e-06 katal g^-1
  NAD+ + Dihydrolipoamide => H+ + Lipoamide + NADH; rate law Michaelis-Menten; recombinant; pH 7, 30 °C; concentration(Dihydrolipoamide) 0.0004 M, Vmax 9.334e-05 ± 1e-05 katal g^-1, Km(NAD+) 0.000186 ± 4e-05 M
  Dihydrolipoamide + NAD+ => Lipoamide + NADH + H+; Km(NAD+) 0.000312 ± 2.8e-05 M, Vmax 8.334e-05 ± 3.333e-06 katal g^-1, concentration(Dihydrolipoamide) 0.0004 M
  NAD+ + Dihydrolipoamide => Lipoamide + H+ + NADH; concentration(Dihydrolipoamide) 0.0004 M, Vmax 6e-05 ± 5e-06 katal g^-1, Km(NAD+) 0.000288 ± 5.9e-05 M
  Dihydrolipoamide + NAD+ => NADH + Lipoamide + H+; Vmax 8.167e-05 ± 1.833e-05 katal g^-1, concentration(Dihydrolipoamide) 0.0004 M, Km(NAD+) 0.000292 ± 9e-05 M
  Dihydrolipoamide + NAD+ => Lipoamide + NADH + H+; Vmax 7.667e-05 ± 5e-06 katal g^-1, concentration(Dihydrolipoamide) 0.0004 M, Km(NAD+) 0.000182 ± 2.2e-05 M
Homo sapiens: dihydrolipoyl dehydrogenase (EC 1.8.1.4).
  Dihydrolipoamide + NAD+ => H+ + Lipoamide + NADH; rate law Sequential; recombinant; pH 8, 37 °C; Km(Dihydrolipoamide) 0.0006 M, concentration(NAD+) 0.0001 to 0.003 M, kcat 155 s^-1, Km(NAD+) 0.00036 M, concentration(Dihydrolipoamide) 0.0001 to 0.003 M
  NAD+ + Dihydrolipoamide => H+ + NADH + Lipoamide; rate law Ping Pong; recombinant; pH 8, 37 °C; Km(NAD+) 0.00029 M, concentration(Dihydrolipoamide) 0.0001 to 0.003 M, kcat 382 s^-1, concentration(NAD+) 0.0001 to 0.003 M, Km(Dihydrolipoamide) 0.00057 M
  H+ + NADH + Lipoamide => NAD+ + Dihydrolipoamide; rate law Ping Pong; recombinant; pH 8, 37 °C; concentration(Lipoamide) 0.0001 to 0.001 M, Km(NADH) 5.1e-05 M, kcat 167 s^-1, concentration(NADH) 1e-05 to 5e-05 M, Km(Lipoamide) 0.00101 M
  NADH + Lipoamide + H+ => NAD+ + Dihydrolipoamide; recombinant; pH 6.3, 37 °C; concentration(Lipoamide) 0.00048 to 0.0018 M, kcat 719.2 s^-1, Km(Lipoamide) 0.00139 M, concentration(NADH) 0.0002 M, kcat/Km(Lipoamide) 5.174e+05 M^-1 s^-1
Homo sapiens: dihydrolipoyl dehydrogenase (EC 1.8.1.4), DLD (P09622). Source: Expression of cDNA sequences encoding mature and precursor forms of human dihydrolipoamide dehydrogenase in Escherichia coli. Differences in kinetic mechanisms (PMID 2033038).
  NADH + Lipoamide + H+ => Dihydrolipoamide + NAD+; tissue liver; rate law Ping Pong; recombinant; pH 8, 37 °C; concentration(NADH) 1e-05 to 5e-05 M, Km(NADH) 9.9e-05 M, kcat 94 s^-1, Km(Lipoamide) 0.00155 M, concentration(Lipoamide) 0.0001 to 0.001 M
Homo sapiens: dihydrolipoyl dehydrogenase (EC 1.8.1.4), DLD (P09622). Source: Lipoamide dehydrogenase from human liver (PMID 4289186).
  H+ + Lipoamide + NADH => NAD+ + Dihydrolipoamide; tissue liver; rate law Michaelis-Menten; pH 6, 25 °C; concentration(Lipoamide) 0 to 0.0004 M, Km(Lipoamide) 0.00133 M, concentration(unknown compound) 0.000575 mg/ml, concentration(NADH) 0.0001 M, kcat 700 s^-1, concentration(NAD+) 0.0001 M
  Dihydrolipoamide + NAD+ => NADH + H+ + Lipoamide; tissue liver; rate law Michaelis-Menten; pH 8.5, 25 °C; concentration(NAD+) 0.0001 M, Km(Dihydrolipoamide) 0.00026 M, concentration(unknown compound) 0.000575 mg/ml, kcat 266.7 s^-1, concentration(Dihydrolipoamide) 0 to 0.0004 M
Pelobacter carbinolicus: dihydrolipoyl dehydrogenase (EC 1.8.1.4), acoL (Q3A7N7). Source: Purification and characterization of acetoin:2,6-dichlorophenolindophenol oxidoreductase, dihydrolipoamide dehydrogenase, and dihydrolipoamide acetyltransferase of the Pelobacter carbinolicus acetoin dehydrogenase enzyme system (PMID 1898934).
  Lipoamide + H+ + NADH => Dihydrolipoamide + NAD+; rate law Michaelis-Menten; pH 7.2, 30 °C; Km(NADH) 0.00015 M, concentration(NADH) 0 to 0.0002 M, concentration(Lipoamide) 0.002 M
  Lipoamide + NADH + H+ => NAD+ + Dihydrolipoamide; rate law Michaelis-Menten; pH 7.2, 30 °C; concentration(NADH) 0.0002 M, Km(Lipoamide) 0.0037 M, concentration(Lipoamide) 0 to 0.002 M
  NAD+ + Dihydrolipoamide => NADH + Lipoamide + H+; rate law Michaelis-Menten; pH 7.2, 30 °C; Km(NAD+) 0.00062 M
  NAD+ + Dihydrolipoamide => H+ + NADH + Lipoamide; rate law Michaelis-Menten; pH 7.2, 30 °C; Km(Dihydrolipoamide) 0.0004 M
Pisum sativum: dihydrolipoyl dehydrogenase (EC 1.8.1.4), LPD (P31023). Source: Interaction between the lipoamide-containing H-protein and the lipoamide dehydrogenase (L-protein) of the glycine decarboxylase multienzyme system. 1. Biochemical studies (PMID 10806385).
  NAD+ + Dihydrolipoamide => NADH + H+ + Lipoamide; tissue leaf; rate law Michaelis-Menten; pH 7.5, 30 °C; concentration(unknown compound) 1e-08 M, Km(Dihydrolipoamide) 0.0005 ± 5e-05 M, concentration(NAD+) 0.003 M, kcat/Km(Dihydrolipoamide) 7.6e+05 ± 2e+04 M^-1 s^-1, concentration(Dihydrolipoamide) 2e-09 to 3e-08 M, kcat 190 ± 20 s^-1, Vmax 9.333e-10 ± 1.667e-10 mol/s
Rattus norvegicus: dihydrolipoyl dehydrogenase (EC 1.8.1.4), Dld (Q6P6R2). Source: Studies on the Kinetic Mechanism of Lipoamide Dehydrogenase from Rat Liver Mitochondria (PMID 4352410).
  Dihydrolipoamide + NAD+ => Lipoamide + NADH; tissue liver; rate law Ping Pong Bi Bi; pH 8, 37 °C; Km(NAD+) 0.00052 ± 2e-05 M, Vmax 690 ± 30 mol s^-1 mol^-1, Keq 1.2, concentration(unknown compound) 0.0003 mg/ml, concentration(Dihydrolipoamide) 0.0001 to 0.003 M, concentration(NAD+) 0.0001 to 0.005 M, Km(Dihydrolipoamide) 0.00049 ± 1e-05 M
  NADH + Lipoamide => NAD+ + Dihydrolipoamide; tissue liver; rate law Ping Pong Bi Bi; pH 8, 37 °C; concentration(NADH) 3e-05 to 0.0002 M, Km(NADH) 6.2e-05 ± 2e-07 M, Km(Lipoamide) 0.00084 ± 3e-05 M, Vmax 248.3 ± 11.67 mol s^-1 mol^-1, concentration(Lipoamide) 0.00036 to 0.00162 M, concentration(unknown compound) 0.00029 mg/ml
  NAD+ + Dihydrolipoamide => NADH + Lipoamide; tissue liver; rate law Ping Pong Bi Bi in the presence of added dead end inhibition; pH 8, 37 °C; concentration(NADH) 0 to 0.000324 M, concentration(Dihydrolipoamide) 0.0001 to 0.003 M, concentration(NAD+) 0.00052 to 0.0042 M, concentration(unknown compound) 0.00021 to 0.00034 mg/ml, Ki(NADH) 0.00019 M, Kd(NADH) 0.00029 M
  Dihydrolipoamide + NAD+ => NADH + Lipoamide; tissue liver; rate law Ping Pong Bi Bi in the presence of added dead end inhibition; pH 8, 37 °C; concentration(Dihydrolipoamide) 0.0005 to 0.005 M, concentration(unknown compound) 0.000307 mg/ml, Ki(NADH) 0.00019 M, concentration(NADH) 0 to 0.00034 M, concentration(NAD+) 0.0001 to 0.003 M, Kd(NADH) 0.00029 M
  NAD+ + Dihydrolipoamide => NADH + Lipoamide; tissue liver; rate law Product inhibition; pH 8, 37 °C; Kd(Lipoamide) 0.0047 M, Ki(Lipoamide) 0.0076 M